Possible Homo sapiens genes, matched automatically to the figure's text: TGFB1, SMAD9, SMAD3, SMAD2, SMAD6, SMAD1, TGFB3, SMAD4, SMAD7, TGFB2, NR2C1, SMAD5

Caption: The TGFβ pathway and regulations by ubiquitination and PPARγ. Its deregulation by Smad4 mutations may lead to PPARγ upregulation in pancreatic carcinomas. Several components of TGFβ pathway are targets of ubiquitination with degradative and nondegradative outcomes.
Paper: Peroxisome Proliferator-Activated Receptor Gamma and Regulations by the Ubiquitin-Proteasome System in Pancreatic Cancer. Athina Stravodimou, et al. PPAR Res. 2012;2012:367450. PMC3459232, F4
Pathway figure: TGFB pathway and regulations by ubiquitination and PPARG
